MNXR184982: olefin beta-lactone synthetase

Reaction: diphosphate (MNXM11) + AMP (MNXM728294) + 3-[(3Z,6Z,9Z,12Z)-pentadeca-3,6,9,12-tetraen-1-yl]-4-[(2Z,5Z,8Z,11Z)-tetradeca-2,5,8,11-tetraen-1-yl]oxetan-2-one (MNXM818407) = ATP (MNXM3) + (6Z,9Z,12Z,15Z)-3-hydroxy-2-[(2Z,5Z,8Z,11Z)-tetradeca-2,5,8,11-tetraen-1-yl]octadeca-6,9,12,15-tetraenoate (MNXM818406)
Mass and charge balanced.
EC numbers: 6.1.3.1 (olefin beta-lactone synthetase)

The same reaction in each source database:
- MetaCyc RXN-18562: (6Z,9Z,12Z,15Z)-3-hydroxy-2-[(2Z,5Z,8Z,11Z)-tetradeca-2,5,8,11-tetraen-1-yl]octadeca-6,9,12,15-tetraenoate + ATP => 3-[(3Z,6Z,9Z,12Z)-pentadeca-3,6,9,12-tetraen-1-yl]-4-[(2Z,5Z,8Z,11Z)-tetradeca-2,5,8,11-tetraen-1-yl]oxetan-2-one + AMP + diphosphate
- ModelSEED rxn43124: ATP + (6Z,9Z,12Z,15Z)-3-hydroxy-2-[(2Z,5Z,8Z,11Z)-tetradeca-2,5,8,11-tetraen-1-yl]octadeca-6,9,12,15-tetraenoate = PPi + AMP + H+ + 3-[(3Z,6Z,9Z,12Z)-pentadeca-3,6,9,12-tetraen-1-yl]-4-[(2Z,5Z,8Z,11Z)-tetradeca-2,5,8,11-tetraen-1-yl]oxetan-2-one
